Relations of Homo sapiens GLT8D1 in Comparative Toxicogenomics Database, through Pathway Commons

GLT8D1 is affected by (-)-epigallocatechin 3-gallate [PMID 22079256]; N(alpha)-methyl-L-tryptophan [PMID 31054353]; Silver [PMID 26014281]; aflatoxin B1 [PMID 27153756]; all-trans-retinoic acid [PMID 33167477]; benzo[a]pyrene [PMID 26238291]; bisphenol A [PMID 21786754, 30903817]; caffeine [PMID 11793227]; cisplatin [PMID 27392435]; copper(II) sulfate [PMID 19549813]; cyclosporin A [PMID 25562108, 27989131]; dicrotophos [PMID 28302478]; dimethyl sulfoxide [PMID 24834073]; ethyl methanesulfonate [PMID 23649840]; hydrogen peroxide [PMID 20044591]; ivermectin [PMID 32959892]; menadione [PMID 20044591]; methyl methanesulfonate [PMID 23649840, 26011545]; nickel atom [PMID 23195993]; ozone [PMID 35430440]; paracetamol [PMID 11793227, 21420995, 25704631, 33387578]; perfluorooctanoic acid [PMID 26879310]; phenobarbital [PMID 19159669]; potassium chromate [PMID 22079256]; quercetin [PMID 21632981].
GLT8D1 is affected by thioacetamide [PMID 11793227]; urethane [PMID 28818685]; valproic acid [PMID 25979313].